Compound: Wortmannin
KEGG compound C15181

Properties
- Formula: C23H24O8
- Exact mass: 428.1471
- Mol weight: 428.43

Cross-references
- CAS: 19545-26-7
- PubChem: 17396178
- ChEBI: 52289
- KNApSAcK: C00023672
- PDB-CCD: KWT[PDBj]
- J-GLOBAL: J13.549F
